Initiation of double-strand break repair via homologous recombination by the MRN complex (MRE11-RAD50-NBN) (Human).
Organism: Homo sapiens
Type: Gene Ontology causal activity model

Activities:
1. chromatin-protein adaptor activity, enabled by NBN [PMID 24534091]
   input: Mre11 complex [PMID 24534091]
   occurs in: site of double-strand break [PMID 24534091]
   part of: protein localization to site of double-strand break [PMID 24534091]
   directly positively regulates (+) step 2 (Mre11 complex protein serine/threonine kinase activator activity) [PMID 24534091]

2. protein serine/threonine kinase activator activity, enabled by Mre11 complex [PMID 15064416, PMID 15790808]
   input: ATM [PMID 15064416, PMID 15790808]
   occurs in: site of double-strand break [PMID 26240375]
   part of: DNA double-strand break processing [PMID 15064416, PMID 15790808]
   directly positively regulates (+) step 9 (ATM protein serine/threonine kinase activity) [PMID 15064416, PMID 15790808]; step 5 (ATM protein serine/threonine kinase activity) [PMID 15064416, PMID 15790808]; step 3 (ATM protein serine/threonine kinase activity) [PMID 15064416, PMID 15790808]

3. protein serine/threonine kinase activity, enabled by ATM [PMID 21757780]
   input: RAD50 [PMID 21757780]
   occurs in: site of double-strand break [PMID 26240375]
   part of: double-strand break repair via homologous recombination [PMID 10802669]
   is causally upstream of, positive effect (+) step 4 (RAD50 ATP hydrolysis activity) [PMID 21757780]

4. ATP hydrolysis activity, enabled by RAD50 [PMID 27889449]
   occurs in: site of double-strand break [PMID 15916964]
   part of: double-strand break repair via homologous recombination [PMID 27889449]
   directly positively regulates (+) step 7 (MRE11 3'-5'-DNA exonuclease activity); step 6 (MRE11 DNA endonuclease activity)

5. protein serine/threonine kinase activity, enabled by ATM [PMID 26240375]
   input: MRE11 [PMID 26240375]
   occurs in: site of double-strand break [PMID 26240375]
   part of: DNA double-strand break processing [PMID 26240375]
   is causally upstream of, positive effect (+) step 7 (MRE11 3'-5'-DNA exonuclease activity) [PMID 26240375]; step 6 (MRE11 DNA endonuclease activity) [PMID 26240375]

6. DNA endonuclease activity, enabled by MRE11 [PMID 27814491, PMID 27889449]
   occurs in: site of double-strand break [PMID 15916964, PMID 30612738]
   part of: double-strand break repair via homologous recombination [PMID 29670289, PMID 30612738]

7. 3'-5'-DNA exonuclease activity, enabled by MRE11 [PMID 26240375, PMID 27889449]
   occurs in: site of double-strand break [PMID 15916964, PMID 30612738]
   part of: double-strand break repair via homologous recombination [PMID 29670289, PMID 30612738]
   provides input for step 8 (EXO1 5'-3' DNA exonuclease activity) [PMID 21325134, PMID 26240375, PMID 28867292]

8. 5'-3' DNA exonuclease activity, enabled by EXO1 [PMID 10608837]
   part of: DNA strand resection involved in replication fork processing [PMID 26240375]

9. protein serine/threonine kinase activity, enabled by ATM [PMID 10766245, PMID 10802669]
   input: NBN [PMID 10766245, PMID 10802669]
   occurs in: site of double-strand break [PMID 26240375]
   part of: DNA double-strand break processing [PMID 10802669]

Gene products: ATM, EXO1, MRE11, NBN, RAD50